# Fedratinib (USAN/INN)
KEGG drug D10630

Properties:
  Formula: C27H36N6O3S
  Exact mass: 524.2570
  Mol weight: 524.68

Efficacy:
  Antineoplastic, Janus kinase (JAK) inhibitor

Targets:
  JAK2

Pathways of the targets:
  JAK-STAT signaling pathway (hsa04630)

Metabolism:
  Enzyme: CYP3A4, CYP2C19, FMO3

Class:
  Anti-inflammatory
  DG01985  Disease modifying anti-rheumatic drug (DMARD)
  DG02020  JAK inhibitor
  Metabolizing enzyme substrate
  DG01639  CYP2C19 substrate
  DG01633  CYP3A/CYP3A4 substrate
  DG02913  CYP3A4 substrate
  DG03306  FMO substrate
  DG02950  FMO3 substrate

Classification:
  Anatomical Therapeutic Chemical (ATC) classification > L ANTINEOPLASTIC AND IMMUNOMODULATING AGENTS > L01 ANTINEOPLASTIC AGENTS > L01E PROTEIN KINASE INHIBITORS > L01EJ Janus-associated kinase (JAK) inhibitors > L01EJ02 Fedratinib
  Drug groups > Anti-inflammatory > DG01985  Disease modifying anti-rheumatic drug (DMARD) > DG02020  JAK inhibitor > DG02968  Fedratinib
  Drug groups > Metabolizing enzyme substrate > DG01639  CYP2C19 substrate > DG02968  Fedratinib
  Drug groups > Metabolizing enzyme substrate > DG01633  CYP3A/CYP3A4 substrate > DG02913  CYP3A4 substrate > DG02968  Fedratinib
  Drug groups > Metabolizing enzyme substrate > DG03306  FMO substrate > DG02950  FMO3 substrate > DG02968  Fedratinib
  Target-based classification of drugs > Protein kinases > Non-receptor tyrosine kinases > JAK family > JAK2
  Drug metabolizing enzymes and transporters [br08309.html] > Drug metabolizing enzymes

Comment:
  ATC code: L01EJ02
  Chemical structure group: DG02968
  Product (DG02968): D11296<JP/US>

Cross-references:
  CAS: 936091-26-8
  PubChem: 254741591
  PDB-CCD: 2TA[PDBj]
